Organism: Syntrophorhabdus aromaticivorans (strain DSM 17771 / JCM 13376 / UI)

Member: Isophthalyl-CoA decarboxylase, gene SynarDRAFT_0373, UniProt P0DYA7, EC 4.1.1.118
  isophthalyl-CoA + H(+) => benzoyl-CoA + CO2 [RHEA:61640] PMID:30647456
  Cofactors: prenylated FMN, a divalent metal cation, K(+)
  Regulation: Activity is inhibited by EDTA (PubMed:30647456). Decarboxylation is strongly impaired if the cell-free extract is exposed to air (PubMed:30647456).
  Evidence for the pathway: curator inference (PMID:30647456)
Member: Isophthalate--CoA ligase, gene SynarDRAFT_0375, UniProt P0DYA6, EC 6.2.1.58
  isophthalate + ATP + CoA => isophthalyl-CoA + AMP + diphosphate [RHEA:61636] PMID:30647456
  Regulation: Not affected by EDTA (PubMed:30647456). Not inhibited by air exposure, indicating that the enzyme is oxygen-insensitive (PubMed:30647456).
  Evidence for the pathway: curator inference (PMID:30647456)

Pathway: Aromatic compound metabolism in Syntrophorhabdus aromaticivorans (strain DSM 17771 / JCM 13376 / UI).
